LPIN1 (Phosphatidate phosphatase LPIN1, Q14693, 4), Homo sapiens
============================================================

Lipid metabolism enzyme curated in SwissLipids (SLP:000000883). Curated reactions: 12.

- H2O + 1,2-di-(9Z-octadecenoyl)-sn-glycero-3-phosphate => 1,2-di-(9Z-octadecenoyl)-sn-glycerol + phosphate [RHEA:43245]
- H2O + 1,2-di-(9Z,12Z-octadecadienoyl)-sn-glycero-3-phosphate => phosphate + 1,2-di-(9Z,12Z-octadecadienoyl)-sn-glycerol [RHEA:43241]
- H2O + 1,2-di-(5Z,8Z,11Z,14Z-eicosatetraenoyl)-sn-glycero-3-phosphate => 1,2-di-(5Z,8Z,11Z,14Z-eicosatetraenoyl)-sn-glycerol + phosphate [RHEA:43249]
- H2O + 1,2-di-(4Z,7Z,10Z,13Z,16Z,19Z-docosahexaenoyl)-sn-glycero-3-phosphate => 1,2-di-(4Z,7Z,10Z,13Z,16Z,19Z-docosahexaenoyl)-sn-glycerol + phosphate [RHEA:43253]
- H2O + 1-hexadecanoyl-2-(9Z-octadecenoyl)-sn-glycero-3-phosphate => phosphate + 1-hexadecanoyl-2-(9Z-octadecenoyl)-sn-glycerol [RHEA:41256]
- H2O + 1-hexadecanoyl-2-(9Z,12Z-octadecadienoyl)-sn-glycero-3-phosphate => 1-hexadecanoyl-2-(9Z,12Z-octadecadienoyl)-sn-glycerol + phosphate [RHEA:43257]
- H2O + 1-hexadecanoyl-2-(5Z,8Z,11Z,14Z-eicosatetraenoyl)-sn-glycero-3-phosphate => 1-hexadecanoyl-2-(5Z,8Z,11Z,14Z-eicosatetraenoyl)-sn-glycerol + phosphate [RHEA:43261]
- 1-hexadecanoyl-2-(4Z,7Z,10Z,13Z,16Z,19Z-docosahexaenoyl)-sn-glycero-3-phosphate + H2O => 1-hexadecanoyl-2-(4Z,7Z,10Z,13Z,16Z,19Z-docosahexaenoyl)-sn-glycerol + phosphate [RHEA:43281]
- 1-octadecanoyl-2-(9Z-octadecenoyl)-sn-glycero-3-phosphate + H2O => phosphate + 1-octadecanoyl-2-(9Z-octadecenoyl)-sn-glycerol [RHEA:43285]
- H2O + 1-octadecanoyl-2-(9Z,12Z-octadecadienoyl)-sn-glycero-3-phosphate => phosphate + 1-octadecanoyl-2-(9Z,12Z-octadecadienoyl)-sn-glycerol [RHEA:43289]
- 1-octadecanoyl-2-(5Z,8Z,11Z,14Z-eicosatetraenoyl)-sn-glycero-3-phosphate + H2O => phosphate + 1-octadecanoyl-2-(5Z,8Z,11Z,14Z-eicosatetraenoyl)-sn-glycerol [RHEA:43293]
- H2O + 1-octadecanoyl-2-(4Z,7Z,10Z,13Z,16Z,19Z-docosahexaenoyl)-sn-glycero-3-phosphate => 1-octadecanoyl-2-(4Z,7Z,10Z,13Z,16Z,19Z-docosahexaenoyl)-sn-glycerol + phosphate [RHEA:43297]